Caption: Newly emerged females were injected with dsRNA targeting A. aegypti PK (dsRNA-PK) or dsRNA against firefly luciferase (dsRNA-FL) and fed a blood meal supplemented with [1,2-13C2]-glucose. Measurements for glucose-6-phosphate and fructose-6-phosphate were made by HRAM-IC/MS, and measurements for pyruvate and lactate were made with HRAM -LC/MS. Plots of the measured relative abundance of [13C]-isotopologs against the degree of [13C]-labeling for metabolites that exhibited kinetic enrichment of [13C]-labeling. Each column corresponds to a single metabolite isotopolog series, and each individual data plot corresponds to an individual time point, over the time course studied. Data are presented as mean ± SEM of three independent samples (*P < 0.05 and ***P < 0.001 when compared to dsRNA-FL). N = 15 mosquitoes for each time point.
Paper: Mass spectrometry-based stable-isotope tracing uncovers metabolic alterations in pyruvate kinase-deficient Aedes aegypti mosquitoes. Natthida Petchampai, et al. Insect Biochem Mol Biol. ;121:103366-103366. PMC7249512, F7
Pathway figure: Relative abundance of [13C]-isotopologs of glucose pathway metabolites in whole body of mosquitoes injected with dsRNAs
